Organism: Burkholderia pseudomallei (strain 1710b)

Member: Elongation factor P, gene efp (BURPS1710b_2886), UniProt Q3JQ86
  Location: Cytoplasm
  Function: Involved in peptide bond synthesis. Stimulates efficient translation and peptide-bond synthesis on native or reconstituted 70S ribosomes in vitro. Probably functions indirectly by altering the affinity of the ribosome for aminoacyl-tRNA, thus increasing their reactivity as acceptors for peptidyl transferase.
  Evidence for the pathway: by sequence model

Pathway: polypeptide chain elongation (protein biosynthesis) in Burkholderia pseudomallei (strain 1710b).
